Functional roles, each with the reactions it catalyses.

Hydroxyacylglutathione hydrolase (EC 3.1.2.6)
  H2O + (R)-S-Lactoylglutathione => GSH + H+ + D-Lactate (rxn01274)

Name of this SEED subsystem: CBSS-342610.3.peg.1536
Class: Clustering-based subsystems > DNA polymerase III epsilon cluster